Organism: Oenococcus oeni (strain ATCC BAA-331 / PSU-1)

Member: tRNA (guanine-N(7)-)-methyltransferase, gene trmB (OEOE_1272), UniProt Q04EH7, EC 2.1.1.33
  guanosine(46) in tRNA + S-adenosyl-L-methionine = N(7)-methylguanosine(46) in tRNA + S-adenosyl-L-homocysteine [RHEA:42708]
  Evidence for the pathway: by sequence model

Pathway: N(7)-methylguanine-tRNA biosynthesis (trna modification) in Oenococcus oeni (strain ATCC BAA-331 / PSU-1).
